Analysis of LAGEs Family Gene Signature and Prognostic Relevance in Breast Cancer
Analysis of LAGEs Family Gene Signature and Prognostic Relevance in Breast Cancer. Hoang Dang Khoa Ta, et al. Diagnostics (Basel). 2021 Apr;11(4):726. PMC8074247, F8

L-Antigen 2B (LAGE2B) is particularly overexpressed in breast cancer patients. (A) In order to discover prospective gene networks and pathways impacted by the chosen genes, we exported LAGE2B co-expressed genes from TCGA and METABRIC breast cancer datasets to the MetaCore pathway analytical tool. (B) The MetaCore pathway analysis of “biology processes” indicated that “immune response_IFN-alpha/beta signaling via PI3K and NF-κB”-related pathways were correlated with breast cancer development.

Candidate Homo sapiens genes, from OCR of the figure and alias matching: ATR, ATM, COPD, NGF, MAG, CDK2, POR, CS, CAT, PDPK1, EMSY, PDCD4
